# SEMA4
Organism: Homo sapiens
Source: CellChatDB, pathway

Members (8):
CD72, PLXNB1, PLXNB2, PLXNB3, SEMA4A, SEMA4C, SEMA4D, SEMA4G